# ATG5-ATG12 complex
Organism: Homo sapiens
Complex Portal accession: CPX-356
Also called: APG12-APG5 complex
Assembly: Heterodimer

Essential for autophagy during nutrient deprivation, a catabolic process that sequesters undesired cellular material into autophagosomes for delivery to lysosomes for degradation. Required for the elongation of isolation membranes (phagophores) in complex with ATG16L1/ATG16L2 (CPX-200/CPX-354) or lysosomal fusion in complex with TECPR1 (CPX-358). Acts as an E3-like enzyme to recruit the E2-like protein ATG3, conjugated to LC3-I, to the endoplasmic reticulum-derived omegasome. ATG3 binds to and is activated by ATG12, facilitating conjugation of the LC3 to phosphatidylethanolamine, thus converting LC3-I to LC3-II. Therefore, the site of ATG12–ATG5-ATG16L1 complex recruitment determines the site of LC3-II formation. The LC3 family is required for phagophore expansion, closure, and cargo recruitment. Negatively regulates the innate antiviral immune response by blocking the type I IFN production pathway through direct association with RARRES3 (Q9UL19) and MAVS (Q7Z434). Plays a role in translation or delivery of incoming viral RNA to the translation apparatus.

Properties: ATG12 is constitutively conjugated to ATG5, via a glycyl-lysine isopeptide.

Gene Ontology: positive regulation of viral translation (GO:1904973); negative regulation of innate immune response (GO:0045824); pre-autophagosomal structure membrane (GO:0034045); autophagosome assembly (GO:0000045); macroautophagy (GO:0016236); negative regulation of type I interferon production (GO:0032480); negative regulation of defense response to virus (GO:0050687); Atg8 ligase activity (GO:0019776); transferase complex (GO:1990234)

Components:
ATG12 (Ubiquitin-like protein ATG12, UniProt O94817), 1 copy
ATG5 (Autophagy protein 5, UniProt Q9H1Y0), 1 copy

Disease: Associated with Crohn's Disease [EFO:0000384], a chronic transmural inflammation that may involve any part of the digestive tract from mouth to anus, mostly found in the ileum, the cecum, and the colon. In Crohn disease, the inflammation, extending through the intestinal wall from the mucosa to the serosa, is characteristically asymmetric and segmental. Epithelioid granulomas may be seen in some patients.
Reactome: R-HSA-5205638, R-HSA-5683581, R-HSA-936428
Evidence: biological system reconstruction evidence based on orthology evidence used in manual assertion (ECO:0005544)
References: PMID 12665549, PMID 24553140